Organism: Homo sapiens
Source: UniProt keyword, keyword

Members (36):
- APC2, ARX, B3GALNT2, B4GAT1, CAMSAP1, CASP2, CDK5, CEP85L, CRADD, CRPPA, CTNNA2, DAG1, DCX, EML1, FKRP, FKTN, KATNB1, KIF2A, LAMB1, LARGE1, MACF1, NDE1, PAFAH1B1, POMGNT1, POMGNT2, POMK, POMT1, POMT2, RELN, RXYLT1, TMTC3, TMX2, TP73, TUBA1A, TUBG1, TUBGCP2

Category: Lissencephaly